Chorismate biosynthesis in Citrobacter koseri (strain ATCC BAA-895 / CDC 4225-83 / SGSC4696)

Class: Metabolic intermediate biosynthesis

Sub-pathway: chorismate from D-erythrose 4-phosphate and phosphoenolpyruvate
Step 2 of 7: 3-dehydroquinate synthase, gene aroB (CKO_04811), UniProt A8AQU3, EC 4.2.3.4
  7-phospho-2-dehydro-3-deoxy-D-arabino-heptonate = 3-dehydroquinate + phosphate [RHEA:21968]
  Cofactors: Co(2+), Zn(2+), NAD(+)
  Location: Cytoplasm
  Evidence for the pathway: by sequence model
Step 3 of 7: 3-dehydroquinate dehydratase, gene aroQ (CKO_04665), UniProt A8AQF2, EC 4.2.1.10
  3-dehydroquinate = 3-dehydroshikimate + H2O [RHEA:21096]
  Function: Catalyzes a trans-dehydration via an enolate intermediate.
  Evidence for the pathway: by sequence model
Step 4 of 7: Shikimate dehydrogenase (NADP(+)), gene aroE (CKO_04694), UniProt A8AQH6, EC 1.1.1.25
  shikimate + NADP(+) = 3-dehydroshikimate + NADPH + H(+) [RHEA:17737]
  Function: Involved in the biosynthesis of the chorismate, which leads to the biosynthesis of aromatic amino acids. Catalyzes the reversible NADPH linked reduction of 3-dehydroshikimate (DHSA) to yield shikimate (SA).
  Evidence for the pathway: by sequence model
Step 5 of 7: Shikimate kinase 1, gene aroK (CKO_04812), UniProt A8AQU4, EC 2.7.1.71
  shikimate + ATP = 3-phosphoshikimate + ADP + H(+) [RHEA:13121]
  Cofactors: Mg(2+)
  Location: Cytoplasm
  Evidence for the pathway: by sequence model
Step 6 of 7: 3-phosphoshikimate 1-carboxyvinyltransferase, gene aroA (CKO_02164), UniProt A8AIH5, EC 2.5.1.19
  3-phosphoshikimate + phosphoenolpyruvate => 5-O-(1-carboxyvinyl)-3-phosphoshikimate + phosphate [RHEA:21256]
  Location: Cytoplasm
  Evidence for the pathway: by sequence model
Step 7 of 7: Chorismate synthase, gene aroC (CKO_00456), UniProt A8ADP9, EC 4.2.3.5
  5-O-(1-carboxyvinyl)-3-phosphoshikimate = chorismate + phosphate [RHEA:21020]
  Cofactors: FMNH2
  Evidence for the pathway: by sequence model
